Automatic matches of the figure's words to Homo sapiens gene names (unchecked): CTNNB1, ALDH1A1, EGFR, EGF, CCND1, PTEN, GSK3B

Caption: Stearoyl-CoA desaturase 1 (SCD1) as a molecular target for anticancer therapy. SCD1 inhibitors suppress cancer cell proliferation, tumor formation and growth, and cancer cell migration, invasion, metastasis, and stemness. SCD1 regulates these tumorigenic events indirectly through monounsaturated fatty acids (MUFA) synthesis or directly by modulating various signaling pathways (e.g., epidermal growth factor/epidermal growth factor receptor (EGF/EGFR) mitogenic pathway, AKT/GSKβ/β-catenin pathway for stimulation of the epithelial–mesenchymal transition, and Wnt/β-catenin/Hippo pathway for the maintenance of cancer cell stemness). Red arrows indicate the anticancer effect of SCD1 inhibition.
Paper: Stearoyl-CoA Desaturase 1 as a Therapeutic Target for the Treatment of Cancer. Zuzanna Tracz-Gaszewska, et al. Cancers (Basel). 2019 Jul;11(7):948. PMC6678606, F1
Pathway figure: Stearoyl-CoA desaturase 1 (SCD1) as a molecular target for anticancer therapy
